Automatic matches of the figure's words to Homo sapiens gene names (unchecked): CD4, TIGIT, GATA3, IRF4, CD226, FOXP3

Caption: Role of TIGIT in the regulation of immune response. TIGIT transmits inhibitory signals via ITIM and immunoglobulin tyrosine tail (ITT)-like motifs in its cytoplasmic domain when it is engaged. TIGIT has multiple ligands, but it binds with greater affinity to CD155, which is widely expressed by immune cells and tumor cells. CD155 expressing tumor cells bind to TIGIT expressed by immune cells inducing an immunosuppressive and tolerogenic microenvironment: CD4+ T cells induce a tolerogenic phenotype in DCs, release the anti-inflammatory cytokine IL-10, and down-regulate INF-γ; CD8+ T cells up-express TIGIT and down-regulate the release of pro-inflammatory cytokine IL-2, which in turn promotes a T cell immunosuppressive phenotype characterized by increase in Foxp3+ Tregs and Th2 compared to pro-inflammatory Th1 and Th17; NKs cytotoxicity is suppressed; and macrophages switch to an M2 anti-inflammatory phenotype. This simplistic view does not integrate signals from the CD226/CD155 pathway.
Paper: Update in TIGIT Immune-Checkpoint Role in Cancer. Tiziana Annese, et al. Front Oncol. 2022;12:871085. PMC9152184, F2
Pathway figure: Update in TIGIT Immune-Checkpoint Role in Cancer
